L-galactonate oxidoreductase (Putative L-galactonate oxidoreductase, yjjN, UniProt P39400)

Organism: Escherichia coli K-12
Cofactors: Zinc (II) ion
EC: 1.1.1.-

Function:
Involved in zinc ion binding. Putative L-galactonate oxidoreductase that is required for growth on L-galactonate as the sole carbon source.

Reactions catalysed:
aldehydo-L-galactonate + NAD => NADH + Hydrogen Ion + D-tagaturonate